Drug: Octopamine hydrochloride (JAN)
KEGG drug D00178

## Properties
  Formula: C8H11NO2. HCl
  Exact mass: 189.0557
  Mol weight: 189.64

## Efficacy
  Antihypotensive

## Class
  Cardiovascular agent
  DG01703  Cardiotonic
  DG01702  Phenethylamine cardiotonic
  DG01699  Catecholamine cardiotonic

## Classification
  Anatomical Therapeutic Chemical (ATC) classification > C CARDIOVASCULAR SYSTEM > C01 CARDIAC THERAPY > C01C CARDIAC STIMULANTS EXCL. CARDIAC GLYCOSIDES > C01CA Adrenergic and dopaminergic agents > C01CA18 Octopamine
  Drug groups > Cardiovascular agent > DG01703  Cardiotonic > DG01702  Phenethylamine cardiotonic > DG00225  Octopamine
  Drug groups > Cardiovascular agent > DG01703  Cardiotonic > DG01699  Catecholamine cardiotonic > DG00225  Octopamine

## Comment
  Phenethylamine derivative
  ATC code: C01CA18
  Chemical structure group: DG00225

## Cross-references
  CAS: 770-05-8
  PubChem: 7847246
  LigandBox: D00178
  J-GLOBAL: J263.082F
